Relations of Homo sapiens ECD in Comparative Toxicogenomics Database, through Pathway Commons

ECD is affected by 1-chloro-2,4-dinitrobenzene; 2-methylcholine [PMID 21179406]; Arsenic [PMID 25304211]; Arsenic Trioxide [PMID 15894607]; N(alpha)-methyl-L-tryptophan [PMID 31054353]; acrolein [PMID 32699268, 32845096]; acrylamide [PMID 32763439]; aflatoxin B1 [PMID 27153756]; alpha-pinene [PMID 32699268]; aristolochic acid A [PMID 33212167]; benzo[a]pyrene [PMID 17879257]; bisphenol A [PMID 31601247]; caffeine [PMID 35688186]; copper(II) sulfate [PMID 19549813]; cyclosporin A [PMID 25562108]; dicrotophos [PMID 28302478]; fulvestrant [PMID 31601247]; ozone [PMID 32699268, 32845096]; paracetamol [PMID 21420995, 33387578]; quercetin [PMID 21632981]; sodium arsenite [PMID 17879257, 30528433]; temozolomide [PMID 31758290]; tunicamycin [PMID 29453283]; urethane [PMID 28818685]; volatile organic compound [PMID 32699268].